MIR155 (Homo sapiens): relations recorded in Comparative Toxicogenomics Database
Pathway Commons computed the links between genes from records about chemicals. Many just mean that two genes share a chemical or a treatment in the cited papers.

MIR155 changes the state of CASP3 [PMID 26844784]; PARP1 [PMID 26844784].
MIR155 controls expression of BACH1 [PMID 29260515]; BAX [PMID 26844784]; BCL2 [PMID 26844784]; BMI1 [PMID 29240254]; EPCAM [PMID 29240254]; HMOX1 [PMID 26844784, 29260515]; NFE2L2 [PMID 28688901]; NQO1 [PMID 26844784, 29260515]; POU5F1 [PMID 29240254]; QKI [PMID 29240254]; SOX2 [PMID 29240254]; THY1 [PMID 29240254].
MIR155 has its expression controlled by CAT [PMID 26844784]; KRAS [PMID 27510461]; MIR184 [PMID 35690295]; PARP1 [PMID 30448557]; RELA [PMID 29240254].
MIR155 is affected by 17beta-estradiol [PMID 22950660]; 4-(N-nitrosomethylamino)-1-(3-pyridyl)butan-1-one [PMID 32326378]; Arsenic Trioxide [PMID 22072212, 29260515]; Bandrowski's base [PMID 32939143]; Carbon [PMID 26068961]; Resveratrol [PMID 23251493]; Silver [PMID 26551752]; Zinc deficiency [PMID 22171008]; all-trans-retinoic acid [PMID 23284745]; arsenite(3-) [PMID 28688901]; benzo[a]pyrene diol epoxide I [PMID 20382639]; birabresib [PMID 30076183]; bisphenol A [PMID 20417706, 33285269]; cadmium dichloride [PMID 27375191, 27510461, 34905088]; carbamazepine [PMID 29644860]; carboplatin [PMID 27692344]; chloroquine [PMID 27692344]; clopidogrel [PMID 33208005]; desferrioxamine B [PMID 35690295]; doxorubicin [PMID 30448557]; galaxolide [PMID 34687775]; hydrogen peroxide [PMID 26339600]; hydroquinone [PMID 30448557]; lamotrigine [PMID 29644860]; methamidophos [PMID 30602960].
MIR155 is affected by morphine [PMID 20564181]; paracetamol [PMID 27397436, 32112222]; perfluorooctane-1-sulfonic acid [PMID 26844784]; phorbol 13-acetate 12-myristate [PMID 33268675]; piperacillin [PMID 29644860]; progesterone [PMID 22950660]; sodium arsenite [PMID 24431212, 29240254]; sodium fluoride [PMID 26339601, 29127033]; sulfamethoxazole [PMID 29644860]; tert-butyl hydroperoxide [PMID 35690295]; trichostatin A [PMID 30448557].